Variant: AUTS2 mutation
KEGG variant 26053v1, Homo sapiens
Type: Loss of function
Gene: AUTS2  autism susceptibility gene 2 protein isoform 1

[Variations]
  mutations; OmimVar: 607270

[Networks]
  Epigenetic regulation by Polycomb complexes (nt06523)

[Diseases]
  Autosomal dominant intellectual developmental disorder (H00773)

[References]
  Beunders G et al. Exonic deletions in AUTS2 cause a syndromic form of intellectual disability and suggest a critical role for the C terminus. Am J Hum Genet 92:210-20 (2013) doi:10.1016/j.ajhg.2012.12.011
  Gao Z et al. An AUTS2-Polycomb complex activates gene expression in the CNS. Nature 516:349-54 (2014) doi:10.1038/nature13921
